KLRG1 (killer cell lectin-like receptor subfamily G, member 1)
Signalling relations curated in SPIKE. Organism: Homo sapiens.

Interacts with: LEPROTL1 (IP) [PMID 16189514]